Category: FAM236
Organism: Homo sapiens
Source: UniProt family, family

Members (4):
FAM236A, FAM236B, FAM236C, FAM236D